Causal activity model. Organism: Homo sapiens.

1. cysteine-type deubiquitinase activity, enabled by USP20 [direct assay: PMID 26839314]
   input: ARRB2 [PMID 26839314]
   occurs in: cytoplasm [PMID 26839314]
   part of: negative regulation of canonical NF-kappaB signal transduction [PMID 26839314]
   directly positively regulates (+) step 2 (ARRB2 molecular adaptor activity) [direct assay: PMID 26839314]

2. molecular adaptor activity, enabled by ARRB2 [direct assay: PMID 26839314]
   input: TRAF6 [PMID 26839314]; USP20 [PMID 26839314]
   occurs in: cytoplasm [PMID 26839314]
   part of: negative regulation of canonical NF-kappaB signal transduction [PMID 26839314]
   directly positively regulates (+) step 3 (USP20 cysteine-type deubiquitinase activity) [direct assay: PMID 26839314]

3. cysteine-type deubiquitinase activity, enabled by USP20 [direct assay: PMID 26839314]
   input: TRAF6 [PMID 26839314]
   occurs in: cytoplasm [PMID 26839314]
   part of: negative regulation of canonical NF-kappaB signal transduction [PMID 26839314]
   directly negatively regulates (-) step 4 (TRAF6 ubiquitin protein ligase activity) [direct assay: PMID 26839314]

4. ubiquitin protein ligase activity, enabled by TRAF6 [direct assay: PMID 26839314]
   input: TRAF6 [PMID 26839314]
   occurs in: cytoplasm [PMID 18093978]
   part of: canonical NF-kappaB signal transduction [PMID 26839314]

Gene products: ARRB2, TRAF6, USP20

Model: USP20 inhibition of NF-kappa-B signaling via TRAF6 deubiquitination (Human)